Complex: Kinesin I motor complex, klc-2 variant
Organism: Caenorhabditis elegans
Complex Portal accession: CPX-1390
Also called: Kinesin I complex

Motor complex that is involved in the trafficking of organelles and cellular components along microtubules. The complex is recruited to the nuclear envelope to regulate nuclear migrations in hypodermal precursor cells. Its role in nuclear trafficking is through interactions with the nuclear migration protein unc-83. klc-2 interacts with unc-83 within the unc-83-unc-84 LINC complex (CPX-1385) and this recruits the motor complex to nuclear envelope where it is involved in the regulation of nuclear migrations in hypodermal precursor cells. The complex plays a role in the localization and transport of components of synaptic vesicles through interactions with the cargo adaptor protein unc-16. The complex is a component of a larger assembly that associates with microtubules through kinesin.

Properties: The C-terminals of klc-2 and unc-116 probably interact to form of a coiled coil (stalk).

Gene Ontology: nuclear migration along microtubule (GO:0030473); kinesin I complex (GO:0016938); protein localization (GO:0008104); microtubule binding (GO:0008017)

Components:
1. unc-116 (Kinesin heavy chain, UniProt P34540)
2. klc-2 (Kinesin light chain, UniProt P46822)

Evidence: physical interaction evidence used in manual assertion (ECO:0000353); intact:EBI-333992
References: PMID 15563606, PMID 19605495